# SCF E3 ubiquitin ligase complex, FBXL8 variant
Organism: Homo sapiens
Complex Portal accession: CPX-2438
Also called: SCF-FBXL8 complex; CRL1-FBXL8 complex
Assembly: Heterotetramer

E3 ubiquitin ligase which catalyzes the transfer of ubiquitin from an E2 enzyme to a substrate bound to a substrate receptor by promoting the formation of an isopeptide bond between the Ub carboxy-terminus and specific lysine side chains on the substrate. SCF-FBXL8 target proteins include non-phosphorylated MYC (P01106).

Properties: The cullin protein (CUL1) acts as an assembly factor that provides a scaffold for assembly of a RING box-domain protein (RBX1), the adaptor protein (SKP1) and a substrate receptor. CUL1 consists of an N-terminal helical region that adopts a long stalk-like structure and binds the SKP1-F box protein, and a C-terminal globular domain that binds RBX1. CUL1 binds the SKP1-F box protein complex through the N-terminal portion of its first cullin repeat interacting with both SKP1 and the F-box motif

Gene Ontology: SCF-dependent proteasomal ubiquitin-dependent protein catabolic process (GO:0031146); ubiquitin binding (GO:0043130); SCF ubiquitin ligase complex (GO:0019005); ubiquitin protein ligase activity (GO:0061630)

Components:
1. RBX1 (E3 ubiquitin-protein ligase RBX1, UniProt P62877), 1 copy
2. SKP1 (S-phase kinase-associated protein 1, UniProt P63208), 1 copy
3. CUL1 (Cullin-1, UniProt Q13616), 1 copy
4. FBXL8 (F-box/LRR-repeat protein 8, UniProt Q96CD0), 1 copy

EC: 2.3.2.27
PDB structures: 1LDJ
Evidence: biological system reconstruction evidence based on paralogy evidence used in manual assertion (ECO:0005546)
References: PMID 33234069, PMID 11961546, PMID 34445249, PMID 35438057, PMID 15520277